Srpra (MGI:MGI:1914648)
GO-CAM causal activity model. Organism: Mus musculus.

Other statements:
- Srpra (located in membrane) [PMID 22375059]